Type: synthetic organic

Targets:
- A1 receptor [Adora1] (antagonist, selective; pKi 4.4; rat)
- A1 receptor [ADORA1] (antagonist, selective; pKi 5.0; human)
- A2A receptor [ADORA2A] (antagonist, selective; pKi 5.0; human)
- A2A receptor [Adora2a] (antagonist, selective; pKi 5.0; rat)
- A2B receptor [ADORA2B] (antagonist, selective; pKi 5.0; human)
- A3 receptor [Adora3] (antagonist, selective; pKi 5.8; rat; PMID 9703464)
- A3 receptor [ADORA3] (antagonist, selective; pKi 7.5; human; PMID 9364471, 8917655)

Ligand: MRS1191